Compound: Pristinamycin IA
KEGG compound C11615
Also called: Vernamycin B alpha; Mikamycin B; 4-[4-(Dimethylamino)-N-methyl-L-phenylalanine]virginiamycin S1; Streptogramin B

Properties:
* Formula: C45H54N8O10
* Exact mass: 866.3963
* Mol weight: 866.96
* Sequence: 0 HPA  1 Thr  2 Abu  3 Pro  4 Ala  5 Pip  6 Gly (Cyclization: 1-6)
* Type: NRP
* Organism: Streptomyces pristinaespiralis
* Gene: 0 snbA [UP:P95819]; 1-2 snbC [UP:Q54959]; 3-6 snbDE [UP:O07944]

Pathways:
* Nonribosomal peptide structures (map01054)

Comment:
* 4 Ala is modified by 4-dimethylparaaminophenyl. (i.e. 4-Dimethylparaaminophenylalanine, DMPAPA)
* 6 Gly is modified by phenyl. (i.e. Phenylglycine, Pg)

Cross-references:
* CAS: 3131-03-1
* PubChem: 13780
* ChEBI: 8417
* KNApSAcK: C00018680
* J-GLOBAL: J20.721G
